Left side:
- (2S)-methylpentadecanoyl-CoA [(2S)-2-methylpentadecanoyl-CoA(4−)]: CHEBI:77257; formula C37H62N7O17P3S, charge -4; SMILES CCCCCCCCCCCCC[C@H](C)C(=O)SCCNC(=O)CCNC(=O)[C@H](O)C(C)(C)COP(=O)([O-])OP(=O)([O-])OC[C@H]1O[C@@H](n2cnc3c(N)ncnc32)[C@H](O)[C@@H]1OP(=O)([O-])[O-]
- O2 [dioxygen]: CHEBI:15379; formula O2, charge 0; SMILES O=O
Right side:
- 2-methyl-(2E)-pentadecenoyl-CoA [(E)-2-methylpentadec-2-enoyl-CoA(4−)]: CHEBI:77310; formula C37H60N7O17P3S, charge -4; SMILES CCCCCCCCCCCC/C=C(\C)C(=O)SCCNC(=O)CCNC(=O)[C@H](O)C(C)(C)COP(=O)([O-])OP(=O)([O-])OC[C@H]1O[C@@H](n2cnc3c(N)ncnc32)[C@H](O)[C@@H]1OP(=O)([O-])[O-]
- H2O2 [hydrogen peroxide]: CHEBI:16240; formula H2O2, charge 0; SMILES OO
Reaction SMILES (left to right): CCCCCCCCCCCCC[C@H](C)C(=O)SCCNC(=O)CCNC(=O)[C@H](O)C(C)(C)COP(=O)([O-])OP(=O)([O-])OC[C@H]1O[C@@H](N2C=NC3=C2N=CN=C3N)[C@H](O)[C@@H]1OP(=O)([O-])[O-].O=O>>CCCCCCCCCCCC/C=C(\C)C(=O)SCCNC(=O)CCNC(=O)[C@H](O)C(C)(C)COP(=O)([O-])OP(=O)([O-])OC[C@H]1O[C@@H](N2C=NC3=C2N=CN=C3N)[C@H](O)[C@@H]1OP(=O)([O-])[O-].[H]OO[H]
Status: approved, chemically balanced.

Literature: PMID:8654595

These participants make up RHEA:40471: (2S)-methylpentadecanoyl-CoA + O2 = 2-methyl-(2E)-pentadecenoyl-CoA + H2O2
Gene Ontology function: GO:0003997 acyl-CoA oxidase activity
Specific form of: a 2,3-saturated acyl-CoA + O2 = a (2E)-enoyl-CoA + H2O2 (RHEA:38959)
